aminopyrrolnitrin + NADPH + 2 O2 + H(+) = pyrrolnitrin + NADP(+) + 2 H2O
Rhea reaction RHEA:46136

Left side:
- aminopyrrolnitrin: CHEBI:85786; formula C10H8Cl2N2, charge 0; SMILES Nc1c(Cl)cccc1-c1c[nH]cc1Cl
- NADPH [NADPH(4−)]: CHEBI:57783; formula C21H26N7O17P3, charge -4; SMILES NC(=O)C1=CN([C@@H]2O[C@H](COP(=O)([O-])OP(=O)([O-])OC[C@H]3O[C@@H](n4cnc5c(N)ncnc54)[C@H](OP(=O)([O-])[O-])[C@@H]3O)[C@@H](O)[C@H]2O)C=CC1
- H(+) [hydron]: CHEBI:15378; formula H, charge 1; SMILES [H+]
- 2 x O2 [dioxygen]: CHEBI:15379; formula O2, charge 0; SMILES O=O
Right side:
- pyrrolnitrin: CHEBI:32079; formula C10H6Cl2N2O2, charge 0; SMILES O=[N+]([O-])c1c(Cl)cccc1-c1c[nH]cc1Cl
- NADP(+) [NADP(3−)]: CHEBI:58349; formula C21H25N7O17P3, charge -3; SMILES NC(=O)c1ccc[n+]([C@@H]2O[C@H](COP(=O)([O-])OP(=O)([O-])OC[C@H]3O[C@@H](n4cnc5c(N)ncnc54)[C@H](OP(=O)([O-])[O-])[C@@H]3O)[C@@H](O)[C@H]2O)c1
- 2 x H2O [water]: CHEBI:15377; formula H2O, charge 0; SMILES O
Reaction SMILES (left to right): NC1=C(C2=CNC=C2Cl)C=CC=C1Cl.NC(=O)C1=CN([C@@H]2O[C@H](COP(=O)([O-])OP(=O)([O-])OC[C@H]3O[C@@H](N4C=NC5=C4N=CN=C5N)[C@H](OP(=O)([O-])[O-])[C@@H]3O)[C@@H](O)[C@H]2O)C=CC1.O=O.O=O.[H+]>>O=[N+]([O-])C1=C(Cl)C=CC=C1C1=CNC=C1Cl.NC(=O)C1=CC=C[N+]([C@@H]2O[C@H](COP(=O)([O-])OP(=O)([O-])OC[C@H]3O[C@@H](N4C=NC5=C4N=CN=C5N)[C@H](OP(=O)([O-])[O-])[C@@H]3O)[C@@H](O)[C@H]2O)=C1.[H]O[H].[H]O[H]
Status: approved, chemically balanced.
Cross-references: MetaCyc RXN-11794

Enzymes curated in Swiss-Prot (1 proteins, 1 organisms):
- Pseudomonas fluorescens: prnD, Aminopyrrolnitrin oxygenase PrnD (P95483; experimental; PMID:16150698)

Literature: PMID:16342311, PMID:16150698
